A KEGG ortholog group

Reactions catalysed:
  (+)-trans-Carveol + NAD+ <=> (+)-(S)-Carvone + NADH + H+ (R06117)

Functional classification:
  Enzymes > 1. Oxidoreductases > 1.1  Acting on the CH-OH group of donors > 1.1.1  With NAD+ or NADP+ as acceptor > 1.1.1.275  this ortholog

This ortholog is (+)-trans-carveol dehydrogenase.
KEGG ortholog K12466
EC: 1.1.1.275

Cross-references:
  GO: 0033702
